Proton-coupled monocarboxylate transport

Organism: Homo sapiens
Source: Reactome R-HSA-433692

Part of: SLC-mediated transport of organic anions

The SLC16A gene family encode proton-linked monocarboxylate transporters (MCT) which mediate the transport of monocarboxylates such as lactate and pyruvate. Monocarboxylates are a major energy source for all cells in the body so their transport in and out of cells is crucial for cellular function. To date, 14 SLC16A members have been identified through sequence homology. Of these 14 members, only seven isoforms have been functionally characterized and not all of these function as proton-coupled transporters. A number can transport diuretics, thyroid hormones and aromatic amino acids. The seven remaining SLC16A members are classed as orphan MCTs (Morris & Felmlee 2008, Merezhinskaya & Fishbein 2009).
In mammalian cells, MCTs (monocarboxylate transporters) require association with an ancillary protein to enable plasma membrane expression of the active transporter. Basigin (BSG, CD147) is the preferred binding partner for MCT1, MCT3 and MCT4, while MCT2 requires Embigin (EMB) (Wilson et al. 2005).
Evidence (PubMed): 15917240, 19085840, 18523892

Steps (the source gives no order; links and order are inferred where one step's product is used by another):

Step 1. lactate + H+ [cytosol] <=> lactate + H+ [extracellular]
The membrane-associated MCT:basigin complex mediates the reversible export of cytosolic lactate and H+ (Wilson et al. 2005).
Inputs: LACT [cytosol] + H+ [cytosol]
Outputs: H+ [extracellular region] + LACT [extracellular region]
Enzyme or catalyst: BSG:MCTs [plasma membrane], lactate transmembrane transporter activity (active unit: Monocarboxylate Transporter Homodimers)
Where:
  LACT = (S)-lactate
  BSG:MCTs = complex of Monocarboxylate Transporter Homodimers, 2 BSG
  Monocarboxylate Transporter Homodimers = any of MCT1 homodimer, MCT3 homodimer, MCT4 homodimer
  MCT1 homodimer = complex of 2 SLC16A1
  MCT3 homodimer = complex of 2 SLC16A8
  MCT4 homodimer = complex of 2 SLC16A3
Evidence (PubMed): 15917240
Follows, from another pathway: SLC5A12 cotransports Na+ with LACT, PYR, NCA from extracellular region to cytosol (in Organic anion transport by SLC5/17/25 transporters); LDH tetramer reduces PYR to LACT (in Pyruvate metabolism)
Leads to: step 2
Leads on, in another pathway, to: acetate(out) + 2 Na(+)(out) = acetate(in) + 2 Na(+)(in) (in Organic anion transport by SLC5/17/25 transporters); SLC5A12 cotransports Na+ with LACT, PYR, NCA from extracellular region to cytosol (in Organic anion transport by SLC5/17/25 transporters)

Step 2. lactate + H+ [extracellular] <=> lactate + H+ [cytosol]
The membrane-associated MCT:basigin complex mediates the reversible uptake of extracellular lactate and H+ (Wilson et al. 2005).
Inputs: H+ [extracellular region] + LACT [extracellular region]
Outputs: LACT [cytosol] + H+ [cytosol]
Enzyme or catalyst: BSG:MCTs [plasma membrane], lactate transmembrane transporter activity (active unit: Monocarboxylate Transporter Homodimers)
Evidence (PubMed): 15917240
Follows, from another pathway: SLC22A12 exchanges extracellular urate for cytosolic LACT (in Organic anion transport by SLC22 transporters)
Leads to: step 1
Leads on, in another pathway, to: SLC22A12 exchanges extracellular urate for cytosolic LACT (in Organic anion transport by SLC22 transporters)

Step 3. MCTs mediate proton-coupled transport of monocarboxylates and ketone bodies
Four members of the SLC16A gene family encode classical monocarboxylate transporters, MCT1-4. They all function as proton-dependent transporters of monocarboxylic acids such as lactate and pyruvate and ketone bodies such as acetacetate and beta-hydroxybutyrate. These processes are crucial in the regulation of energy metabolism and acid-base homeostasis.
SLC16A1 encodes MCT1, a ubiquitiously expressed protein (Garcia et al. 1994). Defects in SLC16A1 are the cause of symptomatic deficiency in lactate transport (SDLT), resulting in an acidic intracellular environment and muscle degeneration (Merezhinskaya et al. 2000). Activating promotor mutations in SLC16A1 are associated with exercise-induced hyperinsulinism (EIHI), a dominantly inherited hypoglycemic disorder characterized by inappropriate insulin secretion during anaerobic exercise or on pyruvate load (Otonkoski et al. 2000). MCT1 requires the binding of a single transmembrane glycoprotein (basigin, BSG) for activity (Neuhoff et al, 2005; Halestrap 2013).
Higher uptake of dissolved acetylsalicylate (ASA-) versus neutral acid shows there are transmembrane transport processes specific to ASA- or similar ions (Leonards, 1963). For salicylate, experiments with monolayers of Caco-2 cells have shown a mixture of pH-dependent passive and active influx, and one of the participating transport proteins is SLC16A1 (MCT1) (Koljonen et al, 2008). Based on this observation, it is likely that SLC16A1 also transports ASA-.
Inputs: MCT substrates [extracellular region] + H+ [extracellular region]
Outputs: MCT substrates [cytosol] + H+ [cytosol]
Enzyme or catalyst: SLC16A1:BSG [plasma membrane], monocarboxylic acid transmembrane transporter activity
Where:
  MCT substrates = any of LACT, ACA, bHBA, Pyruvate, ASA-, ST
  ACA = acetoacetic acid
  bHBA = 3-hydroxybutyrate
  ASA- = acetylsalicylate
  ST = salicylate
  SLC16A1:BSG = complex of BSG, SLC16A1
Evidence (PubMed): 13929721, 10590411, 8124722, 17701893, 24265240, 18582575, 15911216
Follows, from another pathway: Acetylsalicylic acid dissolves (in Aspirin ADME); SLC22A12 exchanges extracellular urate for cytosolic LACT (in Organic anion transport by SLC22 transporters)
Leads on, in another pathway, to: SLC22A12 exchanges extracellular urate for cytosolic LACT (in Organic anion transport by SLC22 transporters); ASA- acetylates PTGS1 (in Synthesis of Prostaglandins (PG) and Thromboxanes (TX)); ST translocates from cytosol to extracellular region (in Aspirin ADME); Acetylsalicylate localizes to extracellular space (in Aspirin ADME); Salicylate diffuses out of the ER lumen (in Aspirin ADME); ASA- acetylates PTGS2 (in Synthesis of Prostaglandins (PG) and Thromboxanes (TX)); ASA- diffuses into the ER lumen (in Aspirin ADME)

Step 4. MCTs mediate proton-coupled transport of monocarboxylates and ketone bodies
Four members of the SLC16A gene family encode classical monocarboxylate transporters, MCT1-4. They all function as proton-dependent transporters of monocarboxylic acids such as lactate and pyruvate and ketone bodies such as acetacetate and beta-hydroxybutyrate. These processes are crucial in the regulation of energy metabolism and acid-base homeostasis.
SLC16A1 encodes MCT1, a ubiquitiously expressed protein (Garcia et al. 1994). Defects in SLC16A1 are the cause of symptomatic deficiency in lactate transport (SDLT), resulting in an acidic intracellular environment and muscle degeneration (Merezhinskaya et al. 2000). Activating promotor mutations in SLC16A1 are associated with exercise-induced hyperinsulinism (EIHI), a dominantly inherited hypoglycemic disorder characterized by inappropriate insulin secretion during anaerobic exercise or on pyruvate load (Otonkoski et al. 2000). SLC16A7 encodes MCT2, a high affinity pyruvate transporter highly expressed in testis (Lin et al. 1998). SLC16A8 encodes MCT3 (Yoon et al. 1999).
Human RPE (retinal pigment epithelial) cells express two proton-coupled monocarboxylate transporters: MCT1 in the apical membrane and MCT3 in the basolateral membrane. This suggests that the coordinated activities of these two transporters could facilitate the transepithelial transport of lactate from the retina to the choroid. (Philip et al. 2003). MCTs require the binding of a single transmembrane glycoprotein (either embigin (EMB) or basigin (BSG)) for activity (Halestrap 2013).
Inputs: MCT substrates [extracellular region] + H+ [extracellular region]
Outputs: MCT substrates [cytosol] + H+ [cytosol]
Enzyme or catalyst: SLC16A7:EMB,SLC16A3,8:BSG [plasma membrane], monocarboxylic acid transmembrane transporter activity
Where:
  SLC16A7:EMB,SLC16A3,8:BSG = any of SLC16A7:EMB, SLC16A8:BSG, SLC16A3:BSG
  SLC16A7:EMB = complex of EMB, SLC16A7
  SLC16A8:BSG = complex of BSG, SLC16A8
  SLC16A3:BSG = complex of SLC16A3, BSG
Evidence (PubMed): 10493836, 24265240, 9786900, 12657613
Follows, from another pathway: SLC22A12 exchanges extracellular urate for cytosolic LACT (in Organic anion transport by SLC22 transporters)
Leads on, in another pathway, to: SLC22A12 exchanges extracellular urate for cytosolic LACT (in Organic anion transport by SLC22 transporters)

Genes (6): BSG, EMB, SLC16A1, SLC16A3, SLC16A7, SLC16A8